Organism: Homo sapiens

Regulation collected from pathway and interaction resources:
1. AR (Androgen receptor) regulates transcription of [this gene product] [HTRIdb; PMID 20610535]
2. FOXP3 (Forkhead box protein P3) regulates transcription of [this gene product] [HTRIdb; PMID 20554955]
3. HIF1A (Hypoxia-inducible factor 1-alpha) regulates transcription of [this gene product] [HTRIdb; PMID 19828020]
4. Binding partners, no direction known: CUL4A [HINT, InnateDB; PMID 16949367, 27203182, 30945288, 33961781, 21145461]; DDB1 [HINT, HPRD, IntAct, SPIKE; PMID 16949367, 16964240, 19109893, 33961781, 35271311]

Intercellular roles and location: intracellular

Target: DCAF11
Identifier: Q8TEB1
Protein name: DDB1- and CUL4-associated factor 11